Calmodulin (gene CALM1, UniProt P62158, HMDBP01777, locus 14q24-q31); also called CaM

Organism: Homo sapiens
Location: Cytoplasm; Cytoplasm; cytoskeleton; cytoskeleton; spindle; spindle pole
General function: Involved in calcium ion binding
Specific function: Calmodulin mediates the control of a large number of enzymes and other proteins by Ca(2+). Among the enzymes to be stimulated by the calmodulin-Ca(2+) complex are a number of protein kinases and phosphatases. Together with CEP110 and centrin, is involved in a genetic pathway that regulates the centrosome cycle and progression through cytokinesis
Domains: efhand (PF00036)

Associated metabolites:
Calcium (PMID 17537429, 17550897, 17592724, 17595168, 17612522); Loperamide; Dibucaine (PMID 6140014, 6262771, 7680317, 8382768); Nicardipine (PMID 6865927); Fluphenazine (PMID 10516112, 11409178, 12366848, 1515867, 16661928); Isoflurane (PMID 15845548, 16129978, 17229152); Trifluoperazine (PMID 10592235, 21129983); Perphenazine (PMID 10516112, 11409178, 12366848, 2885243); Phenoxybenzamine (PMID 3134891, 3758070, 3994963, 6146911, 9100252); Felodipine (PMID 3178884, 2442519, 2933041, 2964559, 4074665, 2833901); Melatonin (PMID 15229223, 19463840); Promethazine (PMID 3022601, 3820316, 6092486, 6319437, 6433001); Pimozide (PMID 1965307, 2120879, 2386945, 3134891, 6146939); Nifedipine (PMID 2933041); Bepridil (PMID 2933041, 2964559); Aprindine (PMID 6186851); 2-Methylpropan-2-ol (PMID 17139284, 17016423); Flunarizine (PMID 17139284, 17016423)

Pathways:
Acebutolol Action Pathway (SMP00296); Alprenolol Action Pathway (SMP00297); Amiodarone Action Pathway (SMP00665); Amlodipine Action Pathway (SMP00376); Arbutamine Action Pathway (SMP00664); Atenolol Action Pathway (SMP00298); Betaxolol Action Pathway (SMP00299); Bevantolol Action Pathway (SMP00668); Bisoprolol Action Pathway (SMP00300); Bopindolol Action Pathway (SMP00657); Bupranolol Action Pathway (SMP00670); Carteolol Action Pathway (SMP00658); Carvedilol Action Pathway (SMP00367); Diltiazem Action Pathway (SMP00359); Disopyramide Action Pathway (SMP00325); Dobutamine Action Pathway (SMP00662); Epinephrine Action Pathway (SMP00661); Esmolol Action Pathway (SMP00301); Felodipine Action Pathway (SMP00377); Flecainide Action Pathway (SMP00331); Fosphenytoin (Antiarrhythmic) Action Pathway (SMP00326); Ibutilide Action Pathway (SMP00332); Isoprenaline Action Pathway (SMP00663); Isradipine Action Pathway (SMP00378); Labetalol Action Pathway (SMP00368); Levobunolol Action Pathway (SMP00666); Lidocaine (Antiarrhythmic) Action Pathway (SMP00328); Metipranolol Action Pathway (SMP00667); Metoprolol Action Pathway (SMP00302); Mexiletine Action Pathway (SMP00329); Muscle/Heart Contraction (SMP00588); Nadolol Action Pathway (SMP00303); Nebivolol Action Pathway (SMP00366); Nifedipine Action Pathway (SMP00379); Nimodipine Action Pathway (SMP00380); Nisoldipine Action Pathway (SMP00381); Nitrendipine Action Pathway (SMP00382); Oxprenolol Action Pathway (SMP00304); Penbutolol Action Pathway (SMP00305); Phenytoin (Antiarrhythmic) Action Pathway (SMP00327); Pindolol Action Pathway (SMP00306); Practolol Action Pathway (SMP00669); Procainamide (Antiarrhythmic) Action Pathway (SMP00324); Propranolol Action Pathway (SMP00307); Quinidine Action Pathway (SMP00323); Sotalol Action Pathway (SMP00660); Timolol Action Pathway (SMP00659); Tocainide Action Pathway (SMP00330); Verapamil Action Pathway (SMP00375)

Gene Ontology:
Function: cation binding; binding; metal ion binding; calcium ion binding; ion binding

References:
PMID 15815621, PMID 15489334, PMID 15592455, PMID 19608861, PMID 18669648, PMID 19690332, PMID 19413330, PMID 18083107, PMID 17287340, PMID 12508121, PMID 19534553, PMID 17389395, PMID 6385987, PMID 2445749, PMID 3182832, PMID 2223880, PMID 7925473, PMID 9681195, PMID 7093203, PMID 9804419, PMID 12871148, PMID 16127172, PMID 15746192, PMID 16760425, PMID 17719545, PMID 9927666, PMID 11685248, PMID 1474585, PMID 7803388, PMID 11807546, PMID 12485993, PMID 12577052, PMID 16299511, PMID 15719022